MNXR159993: O-antigen group O:4 polymerase yielding a long O antigen chain length (25 repeat units)

Reaction: Periplasmic O antigen group O:XX polysaccharide with a long chain length (25 repeat units) (MNXM1092358) + 24 undecaprenyl diphosphate (MNXM1364680) = 25 Periplasmic O antigen group O:XX repeat unit on undecaprenyl diphosphate carrier (MNXM1094351)
Not balanced or not checked.
Compounds:
- Periplasmic O antigen group O:XX polysaccharide with a long chain length (25 repeat units) (MNXM1092358; biggM:OA4__L)
- undecaprenyl diphosphate (MNXM1364680; chebi:53042), C55H92O7P2, charge 0, SMILES CC(C)=CCCC(C)=CCCC(C)=CCCC(C)=CCCC(C)=CCCC(C)=CCCC(C)=CCCC(C)=CCCC(C)=CCCC(C)=CCCC(C)=CCOP(=O)(O)OP(=O)(O)O
- Periplasmic O antigen group O:XX repeat unit on undecaprenyl diphosphate carrier (MNXM1094351; biggM:udcdpgal_a1_3_rmn_a1_4_man_a1_3_abe)

The same reaction in each source database:
- BiGG OA4PL (O-antigen group O:4 polymerase yielding a long O antigen chain length (25 repeat units)): 24 Undecaprenyl diphosphate + Periplasmic O antigen group O:XX polysaccharide with a long chain length (25 repeat units) = 25 Periplasmic O antigen group O:XX repeat unit on undecaprenyl diphosphate carrier
